Fatty acid biosynthesis in Mycobacterium tuberculosis (strain CDC 1551 / Oshkosh)

Class: Lipid metabolism

Member: Biotin-dependent acetyl-/propionyl-coenzyme A carboxylase beta6 subunit, gene accD6 (MT2307), UniProt P9WQH4, EC 2.1.3.15, 2.1.3.-
  N(6)-carboxybiotinyl-L-lysyl-[protein] + acetyl-CoA => N(6)-biotinyl-L-lysyl-[protein] + malonyl-CoA [RHEA:54728]
  N(6)-carboxybiotinyl-L-lysyl-[protein] + propanoyl-CoA => methylmalonyl-CoA + N(6)-biotinyl-L-lysyl-[protein] [RHEA:66612]
  Function: Component of a biotin-dependent acyl-CoA carboxylase complex. This subunit transfers the CO2 from carboxybiotin to the CoA ester substrate. When associated with the alpha3 subunit AccA3, is involved in the carboxylation of acetyl-CoA and propionyl-CoA.
  Evidence for the pathway: by similarity
Member: Malonyl CoA-acyl carrier protein transacylase, gene fabD (MT2303), UniProt P9WNG4, EC 2.3.1.39
  holo-[ACP] + malonyl-CoA = malonyl-[ACP] + CoA [RHEA:41792]
Member: Mycobacterial beta-ketoacyl-[acyl-carrier-protein] synthase III, gene fabH (MT0557), UniProt P9WNG2, EC 2.3.1.301
  dodecanoyl-CoA + malonyl-[ACP] + H(+) => 3-oxotetradecanoyl-[ACP] + CO2 + CoA [RHEA:43640]
  Location: Cytoplasm
  Function: Catalyzes the condensation reaction of fatty acid synthesis by the addition to an acyl acceptor of two carbons from malonyl-ACP. Catalyzes the first condensation reaction which initiates fatty acid synthesis and may therefore play a role in governing the total rate of fatty acid production. Possesses both acetoacetyl-ACP synthase and acetyl transacylase activities. Its substrate specificity determines the biosynthesis of branched-chain and/or straight-chain of fatty acids.
  Evidence for the pathway: by sequence model
Member: Long-chain-fatty-acid--CoA ligase FadD13, gene fadD13 (MT3174), UniProt P9WQ36, EC 6.2.1.3
  a long-chain fatty acid + ATP + CoA = a long-chain fatty acyl-CoA + AMP + diphosphate [RHEA:15421]
  Location: Cell membrane; Peripheral membrane protein
  Evidence for the pathway: by similarity
Member: Medium/long-chain-fatty-acid--CoA/3-oxocholest-4-en-26-oate--CoA ligase, gene fadD19 (MT3616), UniProt P9WQ50, EC 6.2.1.2, 6.2.1.3, 6.2.1.42
  a medium-chain fatty acid + ATP + CoA = a medium-chain fatty acyl-CoA + AMP + diphosphate [RHEA:48340]
  a long-chain fatty acid + ATP + CoA = a long-chain fatty acyl-CoA + AMP + diphosphate [RHEA:15421]
  (25S)-3-oxocholest-4-en-26-oate + ATP + CoA = (25S)-3-oxocholest-4-en-26-oyl-CoA + AMP + diphosphate [RHEA:29291]
  Evidence for the pathway: by similarity
Member: p-hydroxybenzoic acid--AMP ligase FadD22, gene fadD22 (MT3021), UniProt P9WQ60, EC 6.2.1.50
  holo-[4-hydroxyphenylalkanoate synthase] + 4-hydroxybenzoate + ATP = 4-hydroxyphenyl-[4-hydroxyphenylalkanoate synthase] + AMP + diphosphate [RHEA:54696]
  Function: Catalyzes the adenylation of p-hydroxybenzoic acid (pHBA) to form p-hydroxybenzoic acid-AMP (pHBA-AMP), which is converted directly to p-hydroxybenzoyl-S-FadD22 (pHBA-S-FAdD22) thioester intermediate in a CoA-independent manner by attack of the phosphopantetheine thiol of FadD22. Usually, this intermediate primes the biosynthesis of the phenolphthiocerol (PPOL) by presenting the pHBA starter unit for elongation by Pks15/1, but M.tuberculosis lacks Pks15/1 due to a natural frameshift and thus is unable to produce PPOL.
Member: Long-chain-fatty-acid--AMP ligase FadD23, gene fadD23 (MT3934), UniProt P9WQ46, EC 6.2.1.57
  holo-[(hydroxy)phthioceranic acid synthase] + hexadecanoate + ATP = hexadecanoyl-[(hydroxy)phthioceranic acid synthase] + AMP + diphosphate [RHEA:59164]
  holo-[(hydroxy)phthioceranic acid synthase] + octadecanoate + ATP = octadecanoyl-[(hydroxy)phthioceranic acid synthase] + AMP + diphosphate [RHEA:59168]
  Location: Membrane; Multi-pass membrane protein
  Function: Catalyzes the activation of long-chain fatty acids as acyl-adenylates (acyl-AMP), which are then transferred to the multifunctional polyketide synthase (PKS) type III for further chain extension. Involved in the biosynthesis of sulfolipid 1 (SL-1).
  Evidence for the pathway: by similarity
Member: Long-chain-fatty-acid--AMP ligase FadD26, gene fadD26 (MT2999), UniProt P9WQ42, EC 6.2.1.59
  holo-[(phenol)carboxyphthiodiolenone synthase] + a long-chain fatty acid + ATP = a long-chain fatty acyl-[(phenol)carboxyphthiodiolenone synthase] + AMP + diphosphate [RHEA:64660]
  eicosanoate + holo-[(phenol)carboxyphthiodiolenone synthase] + ATP = icosanoyl-[(phenol)carboxyphthiodiolenone synthase] + AMP + diphosphate [RHEA:59156]
  holo-[(phenol)carboxyphthiodiolenone synthase] + docosanoate + ATP = docosanoyl-[(phenol)carboxyphthiodiolenone synthase] + AMP + diphosphate [RHEA:59160]
  Function: Catalyzes the activation of long-chain fatty acids as acyl-adenylates (acyl-AMP), which are then transferred to the multifunctional polyketide synthase PpsA for further chain extension. Catalyzes the adenylation of the long-chain fatty acids eicosanoate (C20) or docosanoate (C22), and potentially the very-long-chain fatty acid lignocerate (C24). Involved in the biosynthesis of phthiocerol dimycocerosate (DIM A) and phthiodiolone dimycocerosate (DIM B).
  Evidence for the pathway: by similarity
Member: Long-chain-fatty-acid--AMP ligase FadD28, gene fadD28 (MT3011), UniProt P9WQ58, EC 6.2.1.49
  holo-[mycocerosate synthase] + a long-chain fatty acid + ATP => a long-chain fatty acyl-[mycocerosate synthase] + AMP + diphosphate [RHEA:10696]
  a long-chain fatty acid + ATP + H(+) => a long-chain fatty acyl-AMP + diphosphate [RHEA:52336]
  holo-[mycocerosate synthase] + a long-chain fatty acyl-AMP => a long-chain fatty acyl-[mycocerosate synthase] + AMP + H(+) [RHEA:52340]
  Function: Involved in the biosynthesis of phthiocerol dimycocerosate (PDIM), a cell wall-associated lipid found only in pathogenic mycobacteria. Catalyzes the activation of long-chain fatty acids as acyl-adenylates (acyl-AMP), which are then transferred to the multifunctional polyketide synthase Mas for further chain extension.
  Evidence for the pathway: by similarity
Member: Probable long-chain-fatty-acid--AMP ligase FadD30, gene fadD30 (MT0417), UniProt P9WQ56, EC 6.2.1.-
  Function: Catalyzes the activation of long-chain fatty acids as acyl-adenylates (acyl-AMP), which are then transferred to a multifunctional polyketide synthase (PKS) for further chain extension.
  Evidence for the pathway: by similarity
Member: Polyketide synthase-like Pks10, gene pks10 (MT1698), UniProt P9WPF4, EC 2.3.1.-
  Function: Could catalyze the elongation of hydroxybenzoyl-CoA as well as elongation of the aliphatic precursor involved in the synthesis of phthiocerol dimycocerosate (DIM).
Member: Methyl-branched alkylpyrone synthesis polyketide synthase-like Pks11, gene pks11 (MT1705), UniProt P9WPF2, EC 2.3.1.-
  Function: Involved in the biosynthesis of methyl-branched alkylpyrones. Pks11 catalyzes the extension of medium- and long-chain aliphatic acyl-CoA substrates by using malonyl-CoA and methylmalonyl-CoA as extender molecules to synthesize polyketide products. Palmitoyl-CoA or a similar long chain fatty acid derivative is the likely substrate in vivo.
  Evidence for the pathway: by similarity
Member: Alpha-pyrone synthesis polyketide synthase-like Pks18, gene pks18 (MT1417), UniProt P9WPF0, EC 2.3.1.-
  Function: Involved in the biosynthesis of tri- and tetraketide alpha-pyrones. Pks18 catalyzes the extension of medium- and long-chain aliphatic acyl-CoA substrates by using malonyl-CoA as an extender molecule to synthesize polyketide products.
  Evidence for the pathway: by similarity
Member: Phthioceranic/hydroxyphthioceranic acid synthase, gene pks2 (MT3933), UniProt P9WQE8, EC 2.3.1.287
  hexadecanoyl-[(hydroxy)phthioceranic acid synthase] + 7 (S)-methylmalonyl-CoA + 14 NADPH + 21 H(+) = C37-phthioceranyl-[(hydroxy)phthioceranic acid synthase] + 7 CO2 + 14 NADP(+) + 7 CoA + 7 H2O [RHEA:58908]
  hexadecanoyl-[(hydroxy)phthioceranic acid synthase] + 8 (S)-methylmalonyl-CoA + 16 NADPH + 24 H(+) = C40-phthioceranyl-[(hydroxy)phthioceranic acid synthase] + 8 CO2 + 16 NADP(+) + 8 CoA + 8 H2O [RHEA:58904]
  Cofactors: pantetheine 4'-phosphate
  Function: Involved in sulfolipid-1 biosynthesis. Catalyzes the synthesis of the hepta- and octamethyl phthioceranic and hydroxyphthioceranic acids, the methyl-branched acyl constituents of sulfolipids.
  Evidence for the pathway: by similarity
Member: Phenolphthiocerol/phthiocerol polyketide synthase subunit A, gene ppsA (MT3000), UniProt P9WQE6, EC 2.3.1.292
  icosanoyl-[(phenol)carboxyphthiodiolenone synthase] + 2 (S)-methylmalonyl-CoA + 3 malonyl-CoA + 5 NADPH + 10 H(+) = C32-carboxyphthiodiolenone-[(phenol)carboxyphthiodiolenone synthase] + 5 CO2 + 5 NADP(+) + 5 CoA + 2 H2O [RHEA:57748]
  docosanoyl-[(phenol)carboxyphthiodiolenone synthase] + 2 (S)-methylmalonyl-CoA + 3 malonyl-CoA + 5 NADPH + 10 H(+) = C34-carboxyphthiodiolenone-[(phenol)carboxyphthiodiolenone synthase] + 5 CO2 + 5 NADP(+) + 5 CoA + 2 H2O [RHEA:57752]
  17-(4-hydroxyphenyl)heptadecanoyl-[(phenol)carboxyphthiodiolenone synthase] + 2 (S)-methylmalonyl-CoA + 3 malonyl-CoA + 5 NADPH + 10 H(+) = C35-(phenol)carboxyphthiodiolenone-[(phenol)carboxyphthiodiolenone synthase] + 5 CO2 + 5 NADP(+) + 5 CoA + 2 H2O [RHEA:57756]
  19-(4-hydroxyphenyl)nonadecanoyl-[(phenol)carboxyphthiodiolenone synthase] + 2 (S)-methylmalonyl-CoA + 3 malonyl-CoA + 5 NADPH + 10 H(+) = C37-(phenol)carboxyphthiodiolenone-[(phenol)carboxyphthiodiolenone synthase] + 5 CO2 + 5 NADP(+) + 5 CoA + 2 H2O [RHEA:57760]
  Cofactors: NADP(+), pantetheine 4'-phosphate
  Function: Part of the PpsABCDE complex involved in the biosynthesis of the lipid core common to phthiocerols and phenolphthiocerols by successive additions of malonyl-CoA or methylmalonyl-CoA extender units. PpsA can accept as substrate the activated forms of either icosanoyl (C20), docosanoyl (C22) or lignoceroyl (C24) groups from FadD26, or a (4-hydroxyphenyl)-C17 or (4-hydroxyphenyl)-C19 fatty acyl from FadD29. PpsA initiates the biosynthesis and extends its substrate using a malonyl-CoA extender unit. The PpsB and PpsC proteins add the second and third malonyl-CoA extender units. PpsD adds an (R)-methylmalonyl unit and PpsE adds a second (R)-methylmalonyl unit. The incorporation of the methylmalonyl units results in formation of two branched methyl groups in the elongated product.
  Evidence for the pathway: by similarity
Member: Phenolphthiocerol/phthiocerol polyketide synthase subunit B, gene ppsB (MT3002), UniProt P9WQE4, EC 2.3.1.292
  icosanoyl-[(phenol)carboxyphthiodiolenone synthase] + 2 (S)-methylmalonyl-CoA + 3 malonyl-CoA + 5 NADPH + 10 H(+) = C32-carboxyphthiodiolenone-[(phenol)carboxyphthiodiolenone synthase] + 5 CO2 + 5 NADP(+) + 5 CoA + 2 H2O [RHEA:57748]
  docosanoyl-[(phenol)carboxyphthiodiolenone synthase] + 2 (S)-methylmalonyl-CoA + 3 malonyl-CoA + 5 NADPH + 10 H(+) = C34-carboxyphthiodiolenone-[(phenol)carboxyphthiodiolenone synthase] + 5 CO2 + 5 NADP(+) + 5 CoA + 2 H2O [RHEA:57752]
  17-(4-hydroxyphenyl)heptadecanoyl-[(phenol)carboxyphthiodiolenone synthase] + 2 (S)-methylmalonyl-CoA + 3 malonyl-CoA + 5 NADPH + 10 H(+) = C35-(phenol)carboxyphthiodiolenone-[(phenol)carboxyphthiodiolenone synthase] + 5 CO2 + 5 NADP(+) + 5 CoA + 2 H2O [RHEA:57756]
  19-(4-hydroxyphenyl)nonadecanoyl-[(phenol)carboxyphthiodiolenone synthase] + 2 (S)-methylmalonyl-CoA + 3 malonyl-CoA + 5 NADPH + 10 H(+) = C37-(phenol)carboxyphthiodiolenone-[(phenol)carboxyphthiodiolenone synthase] + 5 CO2 + 5 NADP(+) + 5 CoA + 2 H2O [RHEA:57760]
  Cofactors: NADP(+), pantetheine 4'-phosphate
  Evidence for the pathway: by similarity
Member: Phenolphthiocerol/phthiocerol polyketide synthase subunit C, gene ppsD (MT3004), UniProt P9WQE2, EC 2.3.1.292
  icosanoyl-[(phenol)carboxyphthiodiolenone synthase] + 2 (S)-methylmalonyl-CoA + 3 malonyl-CoA + 5 NADPH + 10 H(+) = C32-carboxyphthiodiolenone-[(phenol)carboxyphthiodiolenone synthase] + 5 CO2 + 5 NADP(+) + 5 CoA + 2 H2O [RHEA:57748]
  docosanoyl-[(phenol)carboxyphthiodiolenone synthase] + 2 (S)-methylmalonyl-CoA + 3 malonyl-CoA + 5 NADPH + 10 H(+) = C34-carboxyphthiodiolenone-[(phenol)carboxyphthiodiolenone synthase] + 5 CO2 + 5 NADP(+) + 5 CoA + 2 H2O [RHEA:57752]
  17-(4-hydroxyphenyl)heptadecanoyl-[(phenol)carboxyphthiodiolenone synthase] + 2 (S)-methylmalonyl-CoA + 3 malonyl-CoA + 5 NADPH + 10 H(+) = C35-(phenol)carboxyphthiodiolenone-[(phenol)carboxyphthiodiolenone synthase] + 5 CO2 + 5 NADP(+) + 5 CoA + 2 H2O [RHEA:57756]
  19-(4-hydroxyphenyl)nonadecanoyl-[(phenol)carboxyphthiodiolenone synthase] + 2 (S)-methylmalonyl-CoA + 3 malonyl-CoA + 5 NADPH + 10 H(+) = C37-(phenol)carboxyphthiodiolenone-[(phenol)carboxyphthiodiolenone synthase] + 5 CO2 + 5 NADP(+) + 5 CoA + 2 H2O [RHEA:57760]
  Cofactors: NADP(+), pantetheine 4'-phosphate
  Function: Part of the PpsABCDE complex involved in the biosynthesis of the lipid core common to phthiocerols and phenolphthiocerols by successive additions of malonyl-CoA or methylmalonyl-CoA extender units. PpsA can accept as substrate the activated forms of either icosanoyl (C20), docosanoyl (C22) or lignoceroyl (C24) groups from FadD26, or a (4-hydroxyphenyl)-C17 or (4-hydroxyphenyl)-C19 fatty acyl from FadD29. PpsA initiates the biosynthesis and extends its substrate using a malonyl-CoA extender unit. The PpsB and PpsC proteins add the second and third malonyl-CoA extender units. PpsD adds an (R)-methylmalonyl unit and PpsE adds a second (R)-methylmalonyl unit. The incorporation of the methylmalonyl units results in formation of two branched methyl groups in the elongated product.
  Evidence for the pathway: by similarity
Member: Phenolphthiocerol/phthiocerol polyketide synthase subunit E, gene ppsE (MT3005), UniProt P9WQE0, EC 2.3.1.292
  icosanoyl-[(phenol)carboxyphthiodiolenone synthase] + 2 (S)-methylmalonyl-CoA + 3 malonyl-CoA + 5 NADPH + 10 H(+) = C32-carboxyphthiodiolenone-[(phenol)carboxyphthiodiolenone synthase] + 5 CO2 + 5 NADP(+) + 5 CoA + 2 H2O [RHEA:57748]
  docosanoyl-[(phenol)carboxyphthiodiolenone synthase] + 2 (S)-methylmalonyl-CoA + 3 malonyl-CoA + 5 NADPH + 10 H(+) = C34-carboxyphthiodiolenone-[(phenol)carboxyphthiodiolenone synthase] + 5 CO2 + 5 NADP(+) + 5 CoA + 2 H2O [RHEA:57752]
  17-(4-hydroxyphenyl)heptadecanoyl-[(phenol)carboxyphthiodiolenone synthase] + 2 (S)-methylmalonyl-CoA + 3 malonyl-CoA + 5 NADPH + 10 H(+) = C35-(phenol)carboxyphthiodiolenone-[(phenol)carboxyphthiodiolenone synthase] + 5 CO2 + 5 NADP(+) + 5 CoA + 2 H2O [RHEA:57756]
  19-(4-hydroxyphenyl)nonadecanoyl-[(phenol)carboxyphthiodiolenone synthase] + 2 (S)-methylmalonyl-CoA + 3 malonyl-CoA + 5 NADPH + 10 H(+) = C37-(phenol)carboxyphthiodiolenone-[(phenol)carboxyphthiodiolenone synthase] + 5 CO2 + 5 NADP(+) + 5 CoA + 2 H2O [RHEA:57760]
  Cofactors: NADP(+), pantetheine 4'-phosphate
  Function: Part of the PpsABCDE complex involved in the biosynthesis of the lipid core common to phthiocerols and phenolphthiocerols by successive additions of malonyl-CoA or methylmalonyl-CoA extender units. PpsA can accept as substrate the activated forms of either icosanoyl (C20), docosanoyl (C22) or lignoceroyl (C24) groups from FadD26, or a (4-hydroxyphenyl)-C17 or (4-hydroxyphenyl)-C19 fatty acyl from FadD29. PpsA initiates the biosynthesis and extends its substrate using a malonyl-CoA extender unit. The PpsB and PpsC proteins add the second and third malonyl-CoA extender units. PpsD adds an (R)-methylmalonyl unit and PpsE adds a second (R)-methylmalonyl unit. The incorporation of the methylmalonyl units results in formation of two branched methyl groups in the elongated product.
  Evidence for the pathway: by similarity
